microRNA: hsa-miR-1281
Species: Homo sapiens
Database: miRTarBase
Content: experimentally tested microRNA to target interactions; genes are those of the organism named

Repressed targets with strong evidence (1):
- PPIF (peptidylprolyl isomerase F): Luciferase reporter assay, Western blotting, qRT-PCR (site CCCUCAGCUGCAUAAGGAGGCGA); PMID 31884421

Weak evidence from HITS-CLIP, PMID 19536157 (10):
- MAFK (MAF bZIP transcription factor K)
- RXFP4 (relaxin family peptide/INSL5 receptor 4)
- EDN2 (endothelin 2)
- NUDT5 (nudix hydrolase 5)
- DPYSL5 (dihydropyrimidinase like 5)
- NLRP10 (NLR family pyrin domain containing 10)
- BTBD19 (BTB domain containing 19)
- FAM216A (family with sequence similarity 216 member A)
- GRM1 (glutamate metabotropic receptor 1)
- SIT1 (signaling threshold regulating transmembrane adaptor 1)

Weak evidence from HITS-CLIP, PMID 23313552 (8):
- ANGPTL3 (angiopoietin like 3)
- CFAP107 (cilia and flagella associated protein 107)
- CNDP1 (carnosine dipeptidase 1)
- LRRC58 (leucine rich repeat containing 58)
- NCKAP1 (NCK associated protein 1)
- ORAI2 (ORAI calcium release-activated calcium modulator 2)
- PLAA (phospholipase A2 activating protein)
- SAR1A (secretion associated Ras related GTPase 1A)

Weak evidence from HITS-CLIP, PMID 23706177 (1):
- PHACTR4 (phosphatase and actin regulator 4)

Weak evidence from HITS-CLIP, PMID 23824327 (116):
- SLC7A11 (solute carrier family 7 member 11)
- SPANXN5 (SPANX family member N5)
- SLC10A6 (solute carrier family 10 member 6)
- ADM2 (adrenomedullin 2)
- RSL1D1 (ribosomal L1 domain containing 1)
- NWD1 (NACHT and WD repeat domain containing 1)
- PCYOX1 (prenylcysteine oxidase 1)
- ST3GAL2 (ST3 beta-galactoside alpha-2,3-sialyltransferase 2)
- TNFRSF13C (TNF receptor superfamily member 13C)
- ZNF844 (zinc finger protein 844)
- METTL14 (methyltransferase 14, N6-adenosine-methyltransferase non-catalytic subunit)
- FGFR1 (fibroblast growth factor receptor 1)
- POLR3A (RNA polymerase III subunit A)
- RNF41 (ring finger protein 41)
- OCIAD2 (OCIA domain containing 2)
- ATP1A2 (ATPase Na+/K+ transporting subunit alpha 2)
- TUBD1 (tubulin delta 1)
- RAB27A (RAB27A, member RAS oncogene family)
- DSN1 (DSN1 component of MIS12 kinetochore complex)
- FAM153B (family with sequence similarity 153 member B)
- FAM20B (FAM20B glycosaminoglycan xylosylkinase)
- SLC16A10 (solute carrier family 16 member 10)
- TRIM72 (tripartite motif containing 72)
- RHBDL2 (rhomboid like 2)
- FBXO42 (F-box protein 42)
- IFT38 (intraflagellar transport 38)
- AGTPBP1 (ATP/GTP binding carboxypeptidase 1)
- VSTM4 (V-set and transmembrane domain containing 4)
- AKAP13 (A-kinase anchoring protein 13)
- SUGT1 (SGT1 assembly cochaperone of MIS12 kinetochore complex)
- MIGA1 (mitoguardin 1)
- SLC25A51 (solute carrier family 25 member 51)
- LRP10 (LDL receptor related protein 10)
- EXOSC10 (exosome component 10)
- CAMK2N1 (calcium/calmodulin dependent protein kinase II inhibitor 1)
- TAB1 (TGF-beta activated kinase 1 (MAP3K7) binding protein 1)
- GFPT1 (glutamine--fructose-6-phosphate transaminase 1)
- LRRC27 (leucine rich repeat containing 27)
- SNRPD1 (small nuclear ribonucleoprotein D1 polypeptide)
- ZNF320 (zinc finger protein 320)
- TTC4 (tetratricopeptide repeat domain 4)
- GSR (glutathione-disulfide reductase)
- GLYAT (glycine-N-acyltransferase)
- VTA1 (vesicle trafficking 1)
- KPNA2 (karyopherin subunit alpha 2)
- APTX (aprataxin)
- SLC43A2 (solute carrier family 43 member 2)
- TGOLN2 (trans-golgi network protein 2)
- IGLON5 (IgLON family member 5)
- SCO1 (synthesis of cytochrome C oxidase 1)
- POC1A (POC1 centriolar protein A)
- SECTM1 (secreted and transmembrane 1)
- SMAGP (small cell adhesion glycoprotein)
- APOL6 (apolipoprotein L6)
- HMGB1 (high mobility group box 1)
- MESD (mesoderm development LRP chaperone)
- PHLDA3 (pleckstrin homology like domain family A member 3)
- ZFP82 (ZFP82 zinc finger protein)
- TMIGD2 (transmembrane and immunoglobulin domain containing 2)
- MYPN (myopalladin)
- GXYLT2 (glucoside xylosyltransferase 2)
- TIPE1 (TNF alpha induced protein 8 like 1)
- ZSCAN2 (zinc finger and SCAN domain containing 2)
- GGPS1 (geranylgeranyl diphosphate synthase 1)
- ACSL6 (acyl-CoA synthetase long chain family member 6)
- RND2 (Rho family GTPase 2)
- KIAA1586 (KIAA1586)
- UBXN7 (UBX domain protein 7)
- MTFR1L (mitochondrial fission regulator 1 like)
- TSHZ2 (teashirt zinc finger homeobox 2)
- DIP2A (DIP2 acetate--CoA ligase A)
- OGFOD1 (2-oxoglutarate and iron dependent oxygenase domain containing 1)
- H2BC11 (H2B clustered histone 11)
- SF3B1 (splicing factor 3b subunit 1)
- PTAFR (platelet activating factor receptor)
- RSPH3 (radial spoke head 3)
- MCTS1 (MCTS1 re-initiation and release factor)
- ZNF419 (zinc finger protein 419)
- ZNF91 (zinc finger protein 91)
- ARIH2OS (ARIH2 opposite strand lncRNA)
- MCM4 (minichromosome maintenance complex component 4)
- CABP4 (calcium binding protein 4)
- ATP6AP1L (ATPase H+ transporting accessory protein 1 like (pseudogene))
- BMPR1A (bone morphogenetic protein receptor type 1A)
- SLC38A5 (solute carrier family 38 member 5)
- RBM48 (RNA binding motif protein 48)
- STRN3 (striatin 3)
- CEP76 (centrosomal protein 76)
- TRMT10B (tRNA methyltransferase 10B)
- ZKSCAN1 (zinc finger with KRAB and SCAN domains 1)
- ITPRIPL2 (ITPRIP like 2)
- DIP2C (DIP2 acetate--CoA ligase C (putative))
- CDK9 (cyclin dependent kinase 9)
- SPANXN1 (SPANX family member N1)
- SSBP2 (single stranded DNA binding protein 2)
- CDNF (cerebral dopamine neurotrophic factor)
- AIPL1 (AIP like 1 HSP90 co-chaperone)
- MPZ (myelin protein zero)
- RNF222 (ring finger protein 222)
- TAF1B (TATA-box binding protein associated factor, RNA polymerase I subunit B)
- BCLAF3 (BCLAF1 and THRAP3 family member 3)
- SLC30A5 (solute carrier family 30 member 5)
- ZNF655 (zinc finger protein 655)
- TPGS1 (tubulin polyglutamylase complex subunit 1)
- NLRP9 (NLR family pyrin domain containing 9)
- PDE6A (phosphodiesterase 6A)
- ABLIM1 (actin binding LIM protein 1)
- INKA2 (inka box actin regulator 2)
- SCAMP1 (secretory carrier membrane protein 1)
- DNAAF10 (dynein axonemal assembly factor 10)
- CISD3 (CDGSH iron sulfur domain 3)
- UTP20 (UTP20 small subunit processome component)
- KLF8 (KLF transcription factor 8)
- CAVIN4 (caveolae associated protein 4)
- FKBP5 (FKBP prolyl isomerase 5)
- KCMF1 (potassium channel modulatory factor 1)

Weak evidence from HITS-CLIP, PMID 27418678 (6):
- CCDC69 (coiled-coil domain containing 69)
- HAUS3 (HAUS augmin like complex subunit 3)
- MIEF1 (mitochondrial elongation factor 1)
- PRRT2 (proline rich transmembrane protein 2)
- TSPAN14 (tetraspanin 14)
- YY1 (YY1 transcription factor)

Weak evidence from PAR-CLIP, PMID 20371350 (1):
TRPM3

Weak evidence from PAR-CLIP, PMID 21572407 (2):
SLC35F5, ZBTB24

Weak evidence from PAR-CLIP, PMID 22291592 (2):
GPS1, ABCA10

Weak evidence from PAR-CLIP, PMID 23592263 (4):
CDC25A CTNS CYTH3 HES7

Weak evidence from PAR-CLIP, PMID 26701625 (2):
- GRB2 (growth factor receptor bound protein 2)
- DDX11 (DEAD/H-box helicase 11)

Weak evidence from PAR-CLIP, PMID 27292025 (28):
ALDOA BRMS1L CKS1B CRCP FCAR GMEB1 GPBP1 GPN2 GTPBP10 IFT22 KIF3A KNSTRN MARVELD3 METTL22 METTL2B PIAS2 PPM1K SGO1 SIGLEC9 SLC28A2 SPIB TCEANC2 THAP6 TMEM154 TOR1AIP1
TPRG1L ZBTB3 ZNF556
